MNXR205185: reaction in the MetaNetX namespace

Reaction: CMP + N-acetylneuraminosyl-D-galactosyl-N-acetyl-D-galactosaminyl-(N-acetylneuraminosyl)-D-galactosyl-D-glucosylceramide dianion = CMP-N-acetyl-beta-neuraminate + GM1b
Not balanced or not checked.
Compounds:
- CMP (MNXM1103302; chebi:60377), C9H12N3O8P, charge -2, SMILES NC1=NC(=O)N([C@@H]2O[C@H](COP(=O)([O-])[O-])[C@@H](O)[C@H]2O)C=C1
- N-acetylneuraminosyl-D-galactosyl-N-acetyl-D-galactosaminyl-(N-acetylneuraminosyl)-D-galactosyl-D-glucosylceramide dianion (MNXM1563985; vmhM:gd1a_hs), C67H111N4O39*, charge -2, SMILES [*]C(=O)N[C@@H](CO[C@@H]1O[C@H](CO)[C@@H](O[C@@H]2O[C@H](CO)[C@H](O[C@@H]3O[C@H](CO)[C@H](O)[C@H](O[C@@H]4O[C@H](CO)[C@H](O)[C@H](O[C@]5(C(=O)[O-])C[C@H](O)[C@@H](NC(C)=O)C([C@H](O)[C@H](O)CO)O5)[C@H]4O)[C@H]3NC(C)=O)[C@H](O[C@]3(C(=O)[O-])C[C@H](O)[C@@H](NC(C)=O)C([C@H](O)[C@H](O)CO)O3)[C@H]2O)[C@H](O)[C@H]1O)[C@H](O)/C=C/CCCCCCCCCCCCC
- CMP-N-acetyl-beta-neuraminate (MNXM1103953; chebi:57812), C20H29N4O16P, charge -2, SMILES CC(=O)N[C@H]1[C@H]([C@H](O)[C@H](O)CO)O[C@](OP(=O)([O-])OC[C@H]2O[C@@H](N3C=CC(N)=NC3=O)[C@H](O)[C@@H]2O)(C(=O)[O-])C[C@@H]1O
- GM1b (MNXM1563995; vmhM:gm1b_hs), C56H95N3O31*, charge -1, SMILES [*]C(=O)N[C@@H](CO[C@@H]1O[C@H](CO)[C@@H](O[C@@H]2O[C@H](CO)[C@H](O[C@@H]3O[C@H](CO)[C@H](O)[C@H](O[C@@H]4O[C@H](CO)[C@H](O)[C@H](O[C@]5(C(=O)[O-])C[C@H](O)[C@@H](NC(C)=O)[C@H]([C@H](O)[C@H](O)CO)O5)[C@H]4O)[C@H]3NC(C)=O)[C@H](O)[C@H]2O)[C@H](O)[C@H]1O)[C@H](O)/C=C/CCCCCCCCCCCCC

The same reaction in each source database:
- VMH HMR_0823: CMP-N-acetyl-beta-neuraminate(2-) + GM1b => h + CMP + N-acetylneuraminosyl-D-galactosyl-N-acetyl-D-galactosaminyl-(N-acetylneuraminosyl)-D-galactosyl-D-glucosylceramide dianion
- VMH ST6GALNAC31: CMP-N-acetyl-beta-neuraminate(2-) + GM1b => h + CMP + N-acetylneuraminosyl-D-galactosyl-N-acetyl-D-galactosaminyl-(N-acetylneuraminosyl)-D-galactosyl-D-glucosylceramide dianion
